Relations of Homo sapiens LPAL2 in Comparative Toxicogenomics Database, through Pathway Commons

LPAL2 is affected by bisphenol A [PMID 28505145, 31601247]; calcitriol [PMID 21592394]; fulvestrant [PMID 31601247]; paracetamol [PMID 29067470]; silicon dioxide [PMID 25895662]; sodium arsenite [PMID 34032870]; testosterone [PMID 21592394]; zearalenone [PMID 36828454].